MNXR110720: R07007

Reaction: (1R)-Glutathionyl-(2R)-hydroxy-1,2-dihydronaphthalene (MNXM1103588) = (1R,2R)-3-[(1,2-Dihydro-2-hydroxy-1-naphthalenyl)thio]-2-oxopropanoic acid (MNXM9388)
Not balanced or not checked.

The same reaction in each source database:
- KEGG R07007: (1R)-Glutathionyl-(2R)-hydroxy-1,2-dihydronaphthalene <=> (1R,2R)-3-[(1,2-Dihydro-2-hydroxy-1-naphthalenyl)thio]-2-oxopropanoic acid
- ModelSEED rxn04814 (R07007): (1R)-Glutathionyl-(2R)-hydroxy-1,2-dihydronaphthalene = (1R,2R)-3-[(1,2-Dihydro-2-hydroxy-1-naphthalenyl)thio]-2- oxopropanoic acid
